Reactions recorded in ECMDB (Escherichia coli K-12 MG1655)

Cytidine triphosphate + Water => Hydrogen ion + Cytidine monophosphate + Pyrophosphate
dGTP + Water => Hydrogen ion + 2'-Deoxyguanosine 5'-monophosphate + Pyrophosphate
NAD(P)+ + gamma-Glutamyl-gamma-butyraldehyde + Water => 4-(Glutamylamino) butanoate + NAD(P)H + Hydrogen ion
Dihydrouracil + NAD <=> Hydrogen ion + NADH + Uracil (PMID 22102590, 21988831)
cyclic di-3',5'-guanylate + Water => Hydrogen ion + Linear dimeric GMP
D-Glycero-D-manno-heptose 1,7-bisphosphate + Water => D-glycero-β-D-manno-heptose 1-phosphate + Phosphate
NADH + Water => Hydrogen ion + NMNH + Adenosine monophosphate
S-Formylglutathione + Water <=> Formic acid + Glutathione + Hydrogen ion (R00527; PMID 22102590, 21988831)
Heptosyl-KDO2-lipid A + ADP-L-Glycero-D-manno-heptose => Hydrogen ion + Heptosyl2-KDO2-lipid A + ADP
Hydrogen ion + KDO2-Lipid A + ADP-L-Glycero-D-manno-heptose => Heptosyl-KDO2-lipid A + ADP
UDP-Glucose + Heptosyl2-KDO2-lipid A => Hydrogen ion + Glucosyl-heptosyl2-KDO2-lipid A + Uridine 5'-diphosphate
Glucosyl-heptosyl2-KDO2-lipid A + Adenosine triphosphate => Hydrogen ion + Glucosyl-heptosyl2-KDO2-lipid A-phosphate + ADP
Glucosyl-heptosyl2-KDO2-lipid A-phosphate + ADP-L-Glycero-D-manno-heptose => Hydrogen ion + Glucosyl-heptosyl3-KDO2-lipid A-phosphate + ADP
Glucosyl-heptosyl3-KDO2-lipid A-phosphate + Adenosine triphosphate => Hydrogen ion + Glucosyl-heptosyl3-KDO2-lipid A-bisphosphate + ADP
Glucosyl-heptosyl3-KDO2-lipid A-bisphosphate + Uridine diphosphategalactose => Hydrogen ion + Galactosyl-glucosyl-heptosyl3-KDO2-lipid A-bisphosphate + Uridine 5'-diphosphate
UDP-Glucose + Galactosyl-glucosyl-heptosyl3-KDO2-lipid A-bisphosphate => Hydrogen ion + Galactosyl-glucosyl2-heptosyl3-KDO2-lipid A-bisphosphate + Uridine 5'-diphosphate
UDP-Glucose + Galactosyl-glucosyl2-heptosyl3-KDO2-lipid A-bisphosphate => Hydrogen ion + Galactosyl-glucosyl3-heptosyl3-KDO2-lipid A-bisphosphate + Uridine 5'-diphosphate
Galactosyl-glucosyl3-heptosyl3-KDO2-lipid A-bisphosphate + ADP-L-Glycero-D-manno-heptose => Hydrogen ion + Lipid A-core + ADP
a limit dextrin + Water => a debranched limit dextrin + Maltotetraose
a 1,4-α-D-glucan + Water => a 1,4-α-D-glucan + Maltohexaose
Maltotriose + Water => D-Maltose + D-Glucose
a 1,4-α-D-glucan + Phosphate <=> a 1,4-α-D-glucan + Glucose 1-phosphate
Fructose 1-phosphate + Water => D-fructose + Phosphate
Flavin Mononucleotide + Water => Riboflavin + Phosphate
GlcNAc-1,6-anhMurNAc-L-Ala-γ-D-Glu-DAP-D-Ala + Water => N-acetyl-β-D-glucosamine(anhydrous)-N-acetylmuramate + L-Ala-gamma-D-Glu-DAP-D-Ala
Pyruvic acid + Hydrogen ion => L-Lactic acid
L-idarate <=> Glucaric acid
Salicin 6-phosphate + Water => Glucose 6-phosphate + salicyl alcohol
Ubiquinone-8 + Hydrogen ion => Ubiquinol-8
Hydrogen ion + a ubiquinone + NADH => a ubiquinol + NAD
N-Acetylmuramoyl-L-alanyl-D-glutamyl-L-lysyl-D-alanyl-D-alanine-diphosphoundecaprenyl-N-acetylglucosamine => Hydrogen ion + a peptidoglycan dimer (meso-diaminopimelate containing) + Undecaprenyl diphosphate
Water + D-Myo-inositol (1)-monophosphate => Phosphate + Inositol
Glycerol 3-phosphate + NADP <= Hydrogen ion + L-Glyceraldehyde 3-phosphate + NADPH
3-hydroxypropionaldehyde + NAD + Water => Hydrogen ion + 3-Hydroxypropanoate + NADH
Cytidine triphosphate + a 2,3,4-saturated L-phosphatidate + Hydrogen ion => Pyrophosphate + a CDP-2,3,4-saturated-diacylglycerol
Hydrogen ion + molybdenum cofactor + Cytidine triphosphate => Molybdopterin cytosine dinucleotide + Pyrophosphate
Tetrahydromonapterin + NADP <= Hydrogen ion + 7,8-Dihydroneopterin + NADPH
Nitrate + Hydrogen ion => Nitrite + Water
Gluconolactone + Hydrogen ion <=> b-D-Glucose
Acetic acid + Carbon dioxide + Hydrogen ion <=> Pyruvic acid + Water
Guanosine 3'-diphosphate 5'-triphosphate + Water => Hydrogen ion + Guanosine triphosphate + Pyrophosphate
Uracil + Oxygen + FMNH => Hydrogen ion + Ureidoacrylate peracid + Flavin Mononucleotide
4,5-Dihydroorotic acid + a ubiquinone => Orotic acid + a ubiquinol
2-(1,2-epoxy-1,2-dihydrophenyl)acetyl-CoA <=> 2-Oxepin-2(3H)-ylideneacetyl-CoA
2-Oxepin-2(3H)-ylideneacetyl-CoA + NADP + Water => 3-Oxo-5,6-dehydrosuberyl-CoA + NADPH + Hydrogen ion
3-Oxo-5,6-dehydrosuberyl-CoA + Coenzyme A => 2,3-dehydroadipyl-CoA + Acetyl-CoA
3-Hydroxyadipyl-CoA <=> 2,3-dehydroadipyl-CoA + Water
4,5-Dihydroorotic acid + a menaquinone => Orotic acid + a menaquinol
6-Carboxy-5,6,7,8-tetrahydropterin + S-Adenosylmethionine + Hydrogen ion => 7-carboxy-7-deazaguanine + 5'-Deoxyadenosine + L-Methionine + Ammonia
2-Hydroxydeoxyadenosine 5'-triphosphate + Water => 2-hydroxydeoxyadenosine 5'-monophosphate + Pyrophosphate
Butanesulfonate + Oxygen + FMNH => Butanal + Sulfite + Water + Flavin Mononucleotide + Hydrogen ion
gly-met + Water => Glycine + L-Methionine
ala-asp + Water => L-Alanine + L-Aspartic acid
ala-gln + Water => L-Alanine + L-Glutamine
ala-gly + Water => L-Alanine + Glycine
ala-his + Water => L-Alanine + L-Histidine
ala-leu + Water => L-Alanine + L-Leucine
ala-thr + Water => L-Alanine + L-Threonine
L-Alanyl-L-Glutamate + Water => L-Alanine + L-Glutamate
gly-asn + Water => Glycine + L-Asparagine